Drug group: MAO substrate
KEGG drug group DG02917
Also called: Monoamine oxidase substrate

## Class
* Metabolizing enzyme substrate

## Members
* MAOA substrate
* DG00836  Sumatriptan
* D00451  Sumatriptan (JAN/USP/INN)  <JP/US>
* D00676  Sumatriptan succinate (JAN/USP)  <JP/US>
* D00415  Zolmitriptan (JAN/USP/INN)  <JP/US>
* DG00839  Almotriptan
* D02824  Almotriptan (USAN)
* D02825  Almotriptan malate (USP)  <US>
* DG01260  Safinamide
* D10158  Safinamide (USAN/INN)
* D10191  Safinamide mesylate (USAN); Safinamide mesilate (JAN)  <JP/US>
* MAOB substrate
* DG00213  Dopamine
* D07870  Dopamine (INN)
* D00633  Dopamine hydrochloride (JP18/USP)  <JP/US>
* Epinephrine
* D00095  Epinephrine (USP/INN); Adrenaline (JP18)  <JP/US>
* D00996  Epinephrine hydrochloride (JAN)
* D02149  Epinephrine bitartrate (USP); Adrenaline bitartrate (JAN)  <US>
* Norepinephrine
* D00076  Noradrenaline (JP18); Norepinephrine (INN)  <JP>
* D05206  Norepinephrine bitartrate (USP)  <US>
* D08284  Norepinephrine hydrochoride
* D09794  Norepinephrine hydrochloride (JAN)
* Escitalopram
* D07913  Escitalopram (INN)
* D02567  Escitalopram oxalate (JAN/USP)  <JP/US>
